Reaction: 1-hexadecanoyl-2-4,7,10,13,16,19-docosahexaenoyl-sn-glycerol-3-phosphate (MNXM1093532) + ethanolamine (MNXM218) = Phosphatidylethanolamine(16:0/22:6(4Z,7Z,10Z,13Z,16Z,19Z)) (MNXM1093854) + H2O (WATER)
Not balanced or not checked.
Compounds:
- 1-hexadecanoyl-2-4,7,10,13,16,19-docosahexaenoyl-sn-glycerol-3-phosphate (MNXM1093532; biggM:pa160226n3)
- ethanolamine (MNXM218; chebi:57603), C2H8NO, charge 1, SMILES [NH3+]CCO
- Phosphatidylethanolamine(16:0/22:6(4Z,7Z,10Z,13Z,16Z,19Z)) (MNXM1093854; biggM:pe160226n3)
- H2O (WATER; mnx:WATER), H2O, charge 0, SMILES [H]O[H]

The same reaction in each source database:
- BiGG: Ethanolamine + H+ + 1-hexadecanoyl-2-4,7,10,13,16,19-docosahexaenoyl-sn-glycerol-3-phosphate = H2O H2O + Phosphatidylethanolamine(16:0/22:6(4Z,7Z,10Z,13Z,16Z,19Z))

Names: Phospholipase D (16:0/22:6(4Z,7Z,10Z,13Z,16Z,19Z)) (phosphatidylethanolamine)

Source identifiers: BiGG PLDPE_PALM_DHA_c
MetaNetX MNXR162248
